violdelphin biosynthesis

Organisms with evidence: Delphinium grandiflorum, Agapanthus africanus
Source: MetaCyc

Identifier: PWY-7458
Pathway class: Anthocyanin Biosynthesis
Linked pathways: delphinidin-3-O-β-D-glucoside -> anthocyanin biosynthesis (delphinidin 3-O-glucoside)
Expected taxonomic range: Magnoliopsida
Expected taxonomic range: Magnoliopsida

Reaction steps:
1. UDP-β-L-rhamnose + delphinidin-3-O-β-D-glucoside => delphinidin 3-O-rutinoside + UDP + H+ (EC 2.4.1.-; RXN-15350)
   enzyme: delphinidin 3-O-glucoside 6"-O-rhamnosyltransferase, gene not recorded (protein anthocyanidin 3-O- glucoside 6"-O-rhamnosyltransferase); activated by Mg2+, Mn2+, Co2+; inhibited by p-chloromercuribenzoate, N-ethylmaleimide
2. delphinidin 3-O-rutinoside + 1-O-4-hydroxybenzoyl-β-D-glucose => delphinidin 3-O-rutinoside-7-O-glucoside + 4-hydroxybenzoate (EC 2.4.1.-; RXN-15351)
   enzyme: delphinidin 3-O-rutinoside 7-O-glucosyltransferase (acyl-glucose dependent) [Delphinium grandiflorum], encoded by AA7GT (E3W9M3)
   enzyme: delphinidin 3-O-rutinoside 7-O-glucosyltransferase (acyl-glucose dependent) [Agapanthus africanus], encoded by AA7GT (I7GSQ8)
3. delphinidin 3-O-rutinoside-7-O-glucoside + 1-O-4-hydroxybenzoyl-β-D-glucose => delphinidin 3-O-rutinoside-7-O-(6-O-(p-hydroxybenzoyl)-glucoside) + D-glucopyranose (EC 2.3.1.-; RXN-15352)
   enzyme: delphinidin 7-O-glucoside acyltransferase (acyl-glucose dependent) [Delphinium grandiflorum], encoded by SCPL2 (U6C5K7); located in vacuole
4. delphinidin 3-O-rutinoside-7-O-(6-O-(p-hydroxybenzoyl)-glucoside) + 1-O-4-hydroxybenzoyl-β-D-glucose => delphinidin 3-O-rutinoside-7-O-(6-O-(4-O-(glucosyl)-oxybenzoyl)-glucoside) + 4-hydroxybenzoate + H+ (EC 2.4.1.-; RXN-15353)
   enzyme: delphinidin 7-O-(6-O-(p-hydroxybenzoyl)-glucoside) glucosyltransferase (acyl-glucose dependent) [Delphinium grandiflorum], encoded by AA7BG-GT2 (U6C7C6), AA7BG-GT1 (U6C5K2); located in vacuole
5. delphinidin 3-O-rutinoside-7-O-(6-O-(4-O-(glucosyl)-oxybenzoyl)-glucoside) + 1-O-4-hydroxybenzoyl-β-D-glucose => violdelphin + D-glucopyranose (EC 2.3.1.-; RXN-15354)
   enzyme: delphinidin 7-O-(6-O-(4-O-(glucosyl)-oxybenzoyl)-glucoside) acyltransferase (acyl-glucose dependent [Delphinium grandiflorum], encoded by SCPL2 (U6C5K7); located in vacuole

Genes (4): AA7GT, SCPL2, AA7BG-GT2, AA7BG-GT1
